RHEA:43244: 1,2-di-(9Z-octadecenoyl)-sn-glycero-3-phosphate + H2O = 1,2-di-(9Z-octadecenoyl)-sn-glycerol + phosphate

Participants:
- 1,2-di-(9Z-octadecenoyl)-sn-glycero-3-phosphate [1,2-dioleoyl-sn-glycero-3-phosphate(2−)]: CHEBI:74546; formula C39H71O8P, charge -2; SMILES CCCCCCCC/C=C\CCCCCCCC(=O)OC[C@H](COP(=O)([O-])[O-])OC(=O)CCCCCCC/C=C\CCCCCCCC
- H2O [water]: CHEBI:15377; formula H2O, charge 0; SMILES O
- 1,2-di-(9Z-octadecenoyl)-sn-glycerol [1,2-dioleoyl-sn-glycerol]: CHEBI:52333; formula C39H72O5, charge 0; SMILES CCCCCCCC/C=C\CCCCCCCC(=O)OC[C@H](CO)OC(=O)CCCCCCC/C=C\CCCCCCCC
- phosphate [hydrogenphosphate]: CHEBI:43474; formula HO4P, charge -2; SMILES O=P([O-])([O-])O
Reaction SMILES (left to right): CCCCCCCC/C=C\CCCCCCCC(=O)OC[C@H](COP(=O)([O-])[O-])OC(=O)CCCCCCC/C=C\CCCCCCCC.[H]O[H]>>CCCCCCCC/C=C\CCCCCCCC(=O)OC[C@H](CO)OC(=O)CCCCCCC/C=C\CCCCCCCC.O=P([O-])([O-])O
Status: approved, chemically balanced.

Enzymes curated in Swiss-Prot (16 proteins, 7 organisms):
- Homo sapiens (Human): PLPP1, Phospholipid phosphatase 1 (O14494; physiological direction left-to-right; experimental; PMID:9305923, PMID:9607309); PLPP3, Phospholipid phosphatase 3 (O14495; physiological direction left-to-right; experimental; PMID:9607309); PLPP2, Phospholipid phosphatase 2 (O43688; physiological direction left-to-right; experimental; PMID:9607309); LPIN1, Phosphatidate phosphatase LPIN1 (Q14693; physiological direction left-to-right; experimental; PMID:20231281)
- Mus musculus (Mouse): Plpp1, Phospholipid phosphatase 1 (Q61469; physiological direction left-to-right; experimental; PMID:19215222, PMID:8702556); Lpin1, Phosphatidate phosphatase LPIN1 (Q91ZP3; physiological direction left-to-right; by similarity); Plpp3, Phospholipid phosphatase 3 (Q99JY8; physiological direction left-to-right; by similarity); Plpp2, Phospholipid phosphatase 2 (Q9DAX2; physiological direction left-to-right; by similarity)
- Rattus norvegicus (Rat): Plpp1, Phospholipid phosphatase 1 (O08564; physiological direction left-to-right; experimental; PMID:8663293); Plpp3, Phospholipid phosphatase 3 (P97544; physiological direction left-to-right; by similarity); Plpp2, Phospholipid phosphatase 2 (Q8K593; physiological direction left-to-right; by similarity)
- Saccharomyces cerevisiae (strain ATCC 204508 / S288c) (Baker's yeast): APP1, Phosphatidate phosphatase APP1 (P53933; physiological direction left-to-right; experimental; PMID:23335564)
- Sus scrofa (Pig): PLPP1, Phospholipid phosphatase 1 (P60588; physiological direction left-to-right; experimental; PMID:1334090, PMID:8702556)
- Bos taurus (Bovine): PLPP2, Phospholipid phosphatase 2 (Q2HJ61; physiological direction left-to-right; by similarity); PLPP3, Phospholipid phosphatase 3 (Q3SZE3; physiological direction left-to-right; by similarity)
- Cavia porcellus (Guinea pig): PLPP1, Phospholipid phosphatase 1 (O88956; physiological direction left-to-right; by similarity)

Literature: PMID:20231281, PMID:23335564, PMID:9305923, PMID:9607309
